Organism: Homo sapiens

Regulation collected from pathway and interaction resources:
1. SHH (Sonic hedgehog protein) acts on [this gene product] [CellTalkDB, Cellinker, Cui2007, HINT, HPRD, LRdb, NetPath, SPIKE, connectomeDB2020; PMID 17848687, 30613383, 11572986, 35231446, 25535338]
2. Signalling regulators without a cited paper, each activates [this gene product]: FOXM1 [Wang]; IHH [KEGG]
3. AR (Androgen receptor) regulates transcription of [this gene product] [HTRIdb; PMID 20610535]
4. DMTF1 (Cyclin-D-binding Myb-like transcription factor 1) represses transcription of [this gene product] [SIGNOR; PMID 19816943]
5. E2F4 (Transcription factor E2F4) regulates transcription of [this gene product] [HTRIdb; PMID 17531812]
6. FOXP3 (Forkhead box protein P3) regulates transcription of [this gene product] [HTRIdb; PMID 20554955]
7. hsa-miR-34a targets the mRNA of [this gene product] [miRTarBase; PMID 24220341]
8. hsa-miR-34c-5p targets the mRNA of [this gene product] [miRTarBase; PMID 32155950]
9. Small molecules without a cited paper, each acts on [this gene product]: 5311, 5352062, 6918638, 6918837 [CancerDrugsDB]
10. Binding partners, no direction known: POLR2A [Cui2007, Wang]

Intercellular roles and location: adhesion, cell adhesion, cell surface, cell surface ligand, extracellular, intracellular, ligand, plasma membrane, receptor, receptor regulator, transmembrane
NetPath pathways: Hedgehog
SignaLink pathways: Hedgehog

Target: GAS1
Identifier: P54826
Protein name: Growth arrest-specific protein 1